Organism: Homo sapiens
Source: LM22 leukocyte signature matrix

Signature genes expressed highest in this cell type (15):
- BANK1 (B cell scaffold protein with ankyrin repeats 1)
- BLK (BLK proto-oncogene, Src family tyrosine kinase)
- SPIB (Spi-B transcription factor)
- PNOC (prepronociceptin)
- FCGR2B (Fc gamma receptor IIb)
- AIM2 (absent in melanoma 2)
- IL7 (interleukin 7)
- LY86 (lymphocyte antigen 86)
- NMBR (neuromedin B receptor)
- IFNA10 (interferon alpha 10)
- NPIPB15 (nuclear pore complex interacting protein family member B15)
- TRAF4 (TNF receptor associated factor 4)
- LHCGR (luteinizing hormone/choriogonadotropin receptor)
- TNFRSF13B (TNF receptor superfamily member 13B)
- SP140 (SP140 nuclear body protein)

Cell type: B cells memory
